Category: S100 fused type protein family
Organism: Homo sapiens
Source: HGNC, mainclass

Members (7):
1. CRNN, FLG, FLG2, HRNR, RPTN, TCHH, TCHHL1